NSF
Organism: Homo sapiens
Identifier: P46459
Protein name: Vesicle-fusing ATPase

Regulation collected from pathway and interaction resources:
- CDK16 (Cyclin-dependent kinase 16) inhibits (majority of sources) or activates NSF [REACH, SIGNOR, Sparser, Wang, phosphoELM; PMID 16461345, 21982980, 22796189, 26758690]
- FER (Tyrosine-protein kinase Fer) acts on NSF [PhosphoPoint, PhosphoSite, iPTMnet, phosphoELM; PMID 15322554, 31194868]
- PTPN9 (Tyrosine-protein phosphatase non-receptor type 9) inhibits NSF [DEPOD, HINT, HPRD, SIGNOR; PMID 15322554, 33764618]
- FES (Tyrosine-protein kinase Fes/Fps) acts on NSF [PhosphoSite, iPTMnet, phosphoELM; PMID 15322554]
- LRRK2 (Leucine-rich repeat serine/threonine-protein kinase 2) activates NSF [PhosphoSite, REACH, RLIMS-P, SIGNOR, Sparser, iPTMnet; PMID 26758690]
- PRKCE (Protein kinase C epsilon type) activates NSF [REACH, SIGNOR, Sparser, iPTMnet; PMID 20962217]
- PTPN1 (Tyrosine-protein phosphatase non-receptor type 1) inhibits NSF [DEPOD, Wang; PMID 19208619]
- Signalling regulators without a cited paper, each acts on NSF: ATM [SPIKE]
- FOXP3 (Forkhead box protein P3) regulates transcription of NSF [HTRIdb; PMID 20554955]
- Dephosphorylation at Tyr83 by PTPN9 [SIGNOR; PMID 15322554]
- Phosphorylation at Tyr83 by PTPN9 [SIGNOR; PMID 15322554]; FES [KEA, PhosphoSite, phosphoELM; PMID 15322554]; FER [KEA, PhosphoSite, phosphoELM; PMID 15322554]
- Phosphorylation at Ser460 by PRKCE [REACH, SIGNOR, Sparser; PMID 20962217]
- Phosphorylation at Thr461 by PRKCE [REACH, SIGNOR, Sparser; PMID 20962217]
- Phosphorylation at Ser569 by CDK16 [KEA, REACH, SIGNOR, Sparser; PMID 16461345, 21982980, 22796189, 26758690]
- Phosphorylation at Thr645 by LRRK2 [PhosphoSite, REACH, RLIMS-P, SIGNOR, Sparser; PMID 26758690]
- Binding partners, no direction known: APP [InnateDB, SPIKE; PMID 16049941, 17145710]; CD28 [HPRD, SPIKE; PMID 11680900]; CEP126 [HPRD, SPIKE; PMID 16169070, 17145710]; CSNK1G3 [SPIKE; PMID 20562859]; EIF3E [HPRD, SPIKE; PMID 16169070]; ERG28 [HPRD, SPIKE; PMID 16169070]; FUNDC2 [HPRD, SPIKE; PMID 16169070]; GABBR1 [HPRD, SPIKE; PMID 16724110]; GABBR2 [HPRD, IntAct, Lit-BM-17, SPIKE; PMID 16724110]; GOSR1 [HINT, HPRD, SPIKE; PMID 20562859, 35271311, 8636227, 9325254]; GRIA2 [BioGRID, HPRD, SPIKE; PMID 12130635, 9697855, 16724110]; LUC7L2 [HPRD, SPIKE; PMID 16169070]; NAPA [BioGRID, HINT, HPRD, IntAct, SPIKE; PMID 9362506, 20562859, 30833792, 35271311, 7622514, 15322554]; NAPG [HINT, HPRD, SPIKE; PMID 12554740, 20562859, 33961781, 35271311]; NSF [HINT, HPRD; PMID 20562859, 8051214]; RAB24 [SPIKE; PMID 20562859]; RPLP1 [HPRD, SPIKE; PMID 16169070]; SCFD1 [HINT, SPIKE; PMID 20562859, 35271311]; SEC22B [SPIKE; PMID 20562859]; SNAP23 [SPIKE; PMID 20562859]; SNAP29 [SPIKE; PMID 20562859]; STX12 [HINT, SPIKE; PMID 20562859, 33961781, 35271311]; STX5 [SPIKE; PMID 20562859]; STX6 [HINT, SPIKE; PMID 20562859, 33961781, 35271311]; STX7 [HINT, SPIKE; PMID 20562859, 35271311]; STX8 [HINT, HPRD, SPIKE; PMID 20562859, 35271311, 10683148]; VTI1B [HINT, SPIKE; PMID 20562859, 35271311]

Intercellular roles and location: intracellular
NetPath pathways: Brain-derived neurotrophic factor (BDNF)